# PRKCG, protein kinase C, gamma (Homo sapiens)

Lipid-related gene in the LIPID MAPS Proteome Database (LMP000308). Gene ID 5582. UniProt P05129.

Synonyms: PKC-gamma; PKCC; PKCG; SCA14
Alternate names: protein kinase C gamma type
Map Location: 19q13.4
EC Number: 2.7.11.13
Summary: Protein kinase C (PKC) is a family of serine- and threonine-specific protein kinases that can be activated by calcium and second messenger diacylglycerol. PKC family members phosphorylate a wide variety of protein targets and are known to be involved in diverse cellular signaling pathways. PKC also serve as major receptors for phorbol esters, a class of tumor promoters. Each member of the PKC family has a specific expression profile and is believed to play distinct roles in cells. The protein encoded by this gene is one of the PKC family members. This protein kinase is expressed solely in the brain and spinal cord and its localization is restricted to neurons. It has been demonstrated that several neuronal functions, including long term potentiation (LTP) and long term depression (LTD), specifically require this kinase. Knockout studies in mice also suggest that this kinase may be involved in neuropathic pain development. Defects in this protein have been associated with neurodegenerative disorder spinocerebellar ataxia-14 (SCA14). [provided by RefSeq, Jul 2008]
Catalytic Activity: ATP + a protein = ADP + a phosphoprotein.
Cofactor: Name=Ca(2+); Xref=ChEBI
Disease: Spinocerebellar ataxia 14 (SCA14) [MIM
Enzyme Regulation: Classical (or conventional) PKCs (PRKCA, PRKCB and PRKCG) are activated by calcium and diacylglycerol (DAG) in the presence of phosphatidylserine. Three specific sites; Thr-514 (activation loop of the kinase domain), Thr-655 (turn motif) and Thr-674 (hydrophobic region), need to be phosphorylated for its full activation.
Function: Calcium-activated, phospholipid- and diacylglycerol (DAG)-dependent serine/threonine-protein kinase that plays diverse roles in neuronal cells and eye tissues, such as regulation of the neuronal receptors GRIA4/GLUR4 and GRIN1/NMDAR1, modulation of receptors and neuronal functions related to sensitivity to opiates, pain and alcohol, mediation of synaptic function and cell survival after ischemia, and inhibition of gap junction activity after oxidative stress. Binds and phosphorylates GRIA4/GLUR4 glutamate receptor and regulates its function by increasing plasma membrane-associated GRIA4 expression. In primary cerebellar neurons treated with the agonist 3,5-dihyidroxyphenylglycine, functions downstream of the metabotropic glutamate receptor GRM5/MGLUR5 and phosphorylates GRIN1/NMDAR1 receptor which plays a key role in synaptic plasticity, synaptogenesis, excitotoxicity, memory acquisition and learning. May be involved in the regulation of hippocampal long-term potentiation (LTP), but may be not necessary for the process of synaptic plasticity. May be involved in desensitization of mu-type opioid receptor-mediated G-protein activation in the spinal cord, and may be critical for the development and/or maintenance of morphine-induced reinforcing effects in the limbic forebrain. May modulate the functionality of mu-type-opioid receptors by participating in a signaling pathway which leads to the phosphorylation and degradation of opioid receptors. May also contributes to chronic morphine-induced changes in nociceptive processing. Plays a role in neuropathic pain mechanisms and contributes to the maintenance of the allodynia pain produced by peripheral inflammation. Plays an important role in initial sensitivity and tolerance to ethanol, by mediating the behavioral effects of ethanol as well as the effects of this drug on the GABA(A) receptors. During and after cerebral ischemia modulate neurotransmission and cell survival in synaptic membranes, and is involved in insulin-induced inhibition of necrosis, an important mechanism for minimizing ischemic injury. Required for the elimination of multiple climbing fibers during innervation of Purkinje cells in developing cerebellum. Is activated in lens epithelial cells upon hydrogen peroxide treatment, and phosphorylates connexin-43 (GJA1/CX43), resulting in disassembly of GJA1 gap junction plaques and inhibition of gap junction activity which could provide a protective effect against oxidative stress (By similarity). Phosphorylates p53/TP53 and promotes p53/TP53-dependent apoptosis in response to DNA damage.
Ptm: Autophosphorylation on Thr-674 appears to regulate motor functions of junctophilins, JPH3 and JPH4.
Ptm: Ubiquitinated.
Similarity: Belongs to the protein kinase superfamily. AGC Ser/Thr protein kinase family. PKC subfamily.
Similarity: Contains 1 AGC-kinase C-terminal domain.
Similarity: Contains 1 C2 domain. {ECO
Similarity: Contains 1 protein kinase domain.
Similarity: Contains 2 phorbol-ester/DAG-type zinc fingers.
Subcellular Location: Cytoplasm . Cytoplasm, perinuclear region {ECO
Subunit: Interacts with GRIA4 (By similarity). Interacts with CDCP1. Interacts with TP53INP1 and p53/TP53. {ECO
Tissue Specificity: Expressed in Purkinje cells of the cerebellar cortex.
KEGG pathways: Inflammatory mediator regulation of TRP channels; Oxytocin signaling pathway; Rap1 signaling pathway; Thyroid hormone signaling pathway
GO function: ATP binding (IEA); calcium-dependent protein kinase C activity (IEA); protein kinase C activity (TAS); protein kinase activity (IDA); protein serine/threonine/tyrosine kinase activity (IDA); zinc ion binding (IEA)
GO process: activation of phospholipase C activity (TAS); blood coagulation (TAS); cell death (IEA); chemosensory behavior (IEA); epidermal growth factor receptor signaling pathway (TAS); fibroblast growth factor receptor signaling pathway (TAS); innate immune response (TAS); innervation (IEA); intracellular signal transduction (IEA); learning or memory (IEA); negative regulation of neuron apoptotic process (ISS); negative regulation of protein catabolic process (IDA); negative regulation of protein ubiquitination (IDA); neurotrophin TRK receptor signaling pathway (TAS); phosphorylation (IDA); platelet activation (TAS); positive regulation of mismatch repair (IDA); protein autophosphorylation (IEA); protein phosphorylation (TAS); response to morphine (ISS); response to pain (ISS); signal transduction (TAS); synaptic transmission (TAS)
GO component: cell-cell junction (IEA); cytosol (ISS); dendrite (ISS); nucleus (IEA); perinuclear region of cytoplasm (ISS); plasma membrane (ISS); synaptic membrane (IEA)
Domains: AGC-kinase, C-terminal; C2 domain; Diacylglycerol/phorbol-ester binding; Protein kinase C, alpha/beta/gamma types; Protein kinase C-like, phorbol ester/diacylglycerol-binding domain; Protein kinase domain; Protein kinase, ATP binding site; Protein kinase, C-terminal; Protein kinase-like domain; Serine/threonine-protein kinase, active site; Serine/threonine/dual specificity protein kinase, catalytic domain